Pathway: terpenoid biosynthesis
Organism: Selaginella moellendorffii (Gemmiferous spikemoss) (Kungiselaginella moellendorffii)

Class: Secondary metabolite biosynthesis

Member: Copalyl diphosphate synthase 1, gene CPS1, UniProt J9QS23, EC 5.5.1.12
  (2E,6E,10E)-geranylgeranyl diphosphate = (+)-copalyl diphosphate [RHEA:24316] PMID:22908266
  Cofactors: Mg(2+)
Member: Copalyl diphosphate synthase 2, gene CPS2, UniProt J9R388, EC 5.5.1.12
  (2E,6E,10E)-geranylgeranyl diphosphate = (+)-copalyl diphosphate [RHEA:24316] PMID:22908266
  Cofactors: Mg(2+)
  Function: Monofunctional diterpene synthase converting geranylgeranyl diphosphate to copalyl diphosphate.
Member: Bifunctional diterpene synthase, chloroplastic, gene MDS, UniProt G9MAN7, EC 5.5.1.12, 4.2.3.131
  (+)-copalyl diphosphate = miltiradiene + diphosphate [RHEA:33983] PMID:22027823
  (2E,6E,10E)-geranylgeranyl diphosphate = (+)-copalyl diphosphate [RHEA:24316] PMID:22027823
  Cofactors: Mg(2+)
  Location: Plastid, chloroplast
Member: (13E)-labda-7,13-dien-15-ol synthase, gene SELMODRAFT_120716, UniProt G1DGI7, EC 3.1.7.10
  geranylgeranyl diphosphate + H2O = (13E)-labda-7,13-dien-15-ol + diphosphate [RHEA:32075] PMID:21751328
  Cofactors: Mg(2+)
  Function: Bifunctional diterpene synthase that directly generates the endocyclic double bond, as well as the hydroxyl group: produces an endocyclic double bond isomer of copalyl diphosphate (CPP), and carries out subsequent replacement of the diphosphate by a hydroxyl group to form (13E)-labda-7,13-dien-15-ol.
Member: Microbial Terpene synthase-like protein 1, gene SELMODRAFT_402353, UniProt J9R1J8, EC 4.2.3.-
  Cofactors: Mg(2+)
  Function: Sesquiterpene synthase converting farnesyl diphosphate to six sesquiterpenes, with beta-elemene, delta-cadinene and an unidentified oxygenated sesquiterpene as the major products. Has no diterpene synthase activity.
Member: (+)-germacrene D synthase, gene SELMODRAFT_412756, UniProt D8RLD3, EC 4.2.3.77, 4.2.3.-
  (2E,6E)-farnesyl diphosphate = (+)-germacrene D + diphosphate [RHEA:30427] PMID:22908266
  Cofactors: Mg(2+)
Member: (3S,6E)-nerolidol synthase, gene SELMODRAFT_413294, UniProt D8RNZ9, EC 4.2.3.48, 4.2.3.25
  (2E,6E)-farnesyl diphosphate + H2O = (3S,6E)-nerolidol + diphosphate [RHEA:27530] PMID:22908266
  (2E)-geranyl diphosphate + H2O = (S)-linalool + diphosphate [RHEA:24116] PMID:22908266
  Cofactors: Mg(2+), Mn(2+)
  Function: Sesquiterpene synthase converting farnesyl diphosphate to nerolidol. Also has a monoterpene synthase activity, converting geranyl diphosphate into linalool as the major product. Has no diterpene synthase activity.
Member: (E)-2-epi-beta-caryophyllene synthase, gene SELMODRAFT_414574, UniProt J9QS25, EC 4.2.3.137
  (2E,6E)-farnesyl diphosphate = (E)-2-epi-beta-caryophyllene + diphosphate [RHEA:34703] PMID:22908266
  Cofactors: Mg(2+), Mn(2+)
  Function: Sesquiterpene synthase converting farnesyl diphosphate to (E)-2-epi-beta-caryophyllene as the major product, and to two other unidentified sesquiterpenes. Has no diterpene synthase activity.
